Pathway: CTP biosynthesis via salvage pathway
Organism: Anoxybacillus flavithermus (strain DSM 21510 / WK1)

Class: Pyrimidine metabolism

Sub-pathway: CTP from cytidine
Step 1 of 3: Uridine kinase, gene udk (Aflv_0752), UniProt B7GIU0, EC 2.7.1.48
  uridine + ATP = UMP + ADP + H(+) [RHEA:16825]
  cytidine + ATP = CMP + ADP + H(+) [RHEA:24674]
  Location: Cytoplasm
  Evidence for the pathway: by sequence model
